Pathway figure: Apoptotic and necrotic osteocytes promote osteoclastogenesis
Paper: From death to birth: how osteocyte death promotes osteoclast formation. Weijie Zhao, et al. Front Immunol. 2025;16(NA). PMC11955613, F2
Automatic matches of the figure's words to Homo sapiens gene names (unchecked): BAX, ICAM1, VEGFA, CASP3

Caption: Apoptotic and necrotic osteocytes promote osteoclastogenesis. Osteocytes that undergo apoptosis by either the intrinsic or extrinsic pathways trigger the secretion of pro-osteoclastogenic factors by nearby osteocytes or directly promote osteoclastogenesis. Apoptotic osteocytes eventually undergo secondary necrosis. Necrotic osteocytes, either derived from apoptotic osteocytes or induced by environmental disadvantages, lose the integrity of cell membrane and release the cellular contents (i.e. DAMPs), which trigger inflammation and osteoclastogenesis. TNF-α, tumor necrosis factor alpha; casp, caspase; ATP, adenosine triphosphate; RANKL, receptor activator of nuclear factor-kappa B ligand; IL-6, interleukin 6; VEGF, vascular endothelial growth factor; ICAM-1, intercellular cell adhesion molecule-1; DAMPs, damage associated molecule patterns
